Caption: Hypothetical role of IRS proteins in BPD development. IGFR, FGF, and TGF-β signaling pathways have pivotal roles in BPD. IRS proteins are the common proteins of these signaling pathways. In addition to the downstream targets of IRS proteins, IRS-related signaling pathway members such as proinflammatory cytokines, NF-κB, and interleukins inhibit IRS signaling through Ser/Thr phosphorylations. These inhibitions may have an important role in the development of BPD.
Paper: The Role of Insulin Receptor Substrate Proteins in Bronchopulmonary Dysplasia and Asthma: New Potential Perspectives. Gokhan Gorgisen, et al. Int J Mol Sci. 2022 Sep;23(17):10113. PMC9456457, F3
Pathway figure: Insulin Receptor Substrate Proteins in Bronchopulmonary Dysplasia and Asthma: New Potential Perspectives
